The p-Octiphenyl beta-Barrel with LWV Triad (POP-BB) Family (TC 1.D.163)

Transporter Classification Database family. Class 1: Channels/Pores; subclass 1.D: Non-Ribosomally Synthesized Channels.

The p-Octiphenyl beta-Barrel with LWV Triad (POP-BB) Family Pores formed by p-octiphenyl beta-barrels with LWV triads at the outer surface were compared with the conventional rigid-rod beta-barrels with all-L outer surfaces (Talukdar et al. 2004). Tetrameric pores with external LWV triads (inversion of ion selectivity, molecular recognition and transformation) was implicative for an intact barrel interior. Increased pore activity supported dominance of high bilayer affinity for W over low affinity for V. Transmembrane p-octiphenyl orientation (from fluorescence depth quenching) supported barrel-stave (rather than toroidal) pores and dominance of transmembrane preference of rigid rods over interfacial preference of W. Destabilization of beta-barrel pores in membranes (from short single-channel lifetimes) and in the media (from 4th-power dependence on monomer concentration) by LWV triads supported dominance of low beta-propensity for W over high beta-propensity for V. The relation between the stability of supramolecular (pre)pores and dependence of activity on the monomeric concentration was discussed (Talukdar et al. 2004).